BUD23: pathway-derived functional interactions
Reactome functional interaction network. Organism: Homo sapiens.

BUD23 acts on [activation] BYSL, FAU, LTV1, NOB1, PNO1, RIOK1, RIOK2, RIOK3, RPP14, RPP21, RPP25, RPP30, RPP38, RPP40, RPS10, RPS11, RPS12, RPS13, RPS14, RPS15, RPS15A, RPS16, RPS17, RPS18, RPS19, RPS2, RPS20, RPS21, RPS23, RPS24, RPS25, RPS26, RPS27, RPS27A, RPS28, RPS29, RPS3, RPS3A, RPS4X, RPS4Y1, RPS5, RPS6, RPS7, RPS8, RPS9, RPSA, TSR1.
BUD23 is functionally linked, without direction, to [same complex] TRMT112.
BUD23 is functionally linked, without direction, to [same reaction] CSNK1D, CSNK1E.